MNXR197435: reaction in the MetaNetX namespace

Reaction: 6-(2-amino-2-carboxylatoethyl)-1,2,3,4-tetrahydroquinoline-2,4-dicarboxylate + O2 = 6-(2-amino-2-carboxylatoethyl)-7-hydroxy-8-oxo-1,2,3,4,7,8-hexahydroquinoline-2,4-dicarboxylate
Mass and charge balanced.
Compounds:
- 6-(2-amino-2-carboxylatoethyl)-1,2,3,4-tetrahydroquinoline-2,4-dicarboxylate (MNXM10356; metacycM:CPD-12137), C14H14N2O6, charge -2, SMILES [NH3+]C(CC1=CC=C2NC(C(=O)[O-])CC(C(=O)[O-])C2=C1)C(=O)[O-]
- O2 (MNXM735438; chebi:15379), O2, charge 0, SMILES O=O
- 6-(2-amino-2-carboxylatoethyl)-7-hydroxy-8-oxo-1,2,3,4,7,8-hexahydroquinoline-2,4-dicarboxylate (MNXM1372076; metacycM:CPD-12138), C14H14N2O8, charge -2, SMILES [NH3+]C(CC1=CC2=C(NC(C(=O)[O-])CC2C(=O)[O-])C(=O)C1O)C(=O)[O-]

The same reaction in each source database:
- MetaCyc RXN-11180: 6-(2-amino-2-carboxylatoethyl)-1,2,3,4-tetrahydroquinoline-2,4-dicarboxylate + dioxygen => 6-(2-amino-2-carboxylatoethyl)-7-hydroxy-8-oxo-1,2,3,4,7,8-hexahydroquinoline-2,4-dicarboxylate
